MNXR115893: FTRMBARK-RXN.c

Reaction: 5-formyl-tetrahydrosarcinapterin (MNXM10308) + Methanofuran (MNXM726268) = 5,6,7,8-tetrahydrosarcinapterin (MNXM1462) + Formylmethanofuran (MNXM726624)
Not balanced or not checked.
Compounds:
- 5-formyl-tetrahydrosarcinapterin (MNXM10308; metacycM:CPD-22), C36H48N7O20P, charge -4, SMILES C[C@@H]1NC2=C(C(=O)NC(N)=N2)N(C=O)[C@H]1[C@@H](C)NC1=CC=C(C[C@H](O)[C@H](O)[C@H](O)CO[C@H]2O[C@H](COP(=O)([O-])O[C@@H](CCC(=O)[O-])C(=O)N[C@@H](CCC(=O)[O-])C(=O)[O-])[C@@H](O)[C@H]2O)C=C1
- Methanofuran (MNXM726268; keggC:C21621), C24H31N4O8*, charge 0, SMILES [*]N[C@@H](CCC(=O)N[C@@H](CCC(=O)NCCC1=CC=C(OCC2=COC(CN)=C2)C=C1)C(=O)O)C(=O)O
- 5,6,7,8-tetrahydrosarcinapterin (MNXM1462; chebi:59924), C35H48N7O19P, charge -4, SMILES C[C@@H]1NC2=C(N[C@H]1[C@@H](C)NC1=CC=C(C[C@H](O)[C@H](O)[C@H](O)CO[C@H]3O[C@H](COP(=O)([O-])O[C@@H](CCC(=O)[O-])C(=O)N[C@@H](CCC(=O)[O-])C(=O)[O-])[C@@H](O)[C@H]3O)C=C1)C(=O)NC(N)=N2
- Formylmethanofuran (MNXM726624; keggC:C21629), C25H31N4O9*, charge 0, SMILES [*]N[C@@H](CCC(=O)N[C@@H](CCC(=O)NCCC1=CC=C(OCC2=COC(CNC=O)=C2)C=C1)C(=O)O)C(=O)O
EC numbers: 2.3.1.-; 2.3.1.101 (formylmethanofuran--tetrahydromethanopterin N-formyltransferase)

The same reaction in each source database:
- MetaCyc FTRMBARK-RXN: 5-formyl-tetrahydrosarcinapterin + a methanofuran <=> a formylmethanofuran + tetrahydrosarcinapterin + H+
- ModelSEED rxn19735 (FTRMBARK-RXN.c): 5-formyl-H4SPT + Methanofurans = H+ + tetrahydrosarcinapterin + Formyl-methanofurans
